1-Hydroxy-3,5-dimethoxybenzene (cpd25712) in ModelSEED biochemistry

formula C8H10O3, charge 0, mass 154.0; SMILES COc1cc(O)cc(OC)c1; InChIKey XQDNFAMOIPNVES-UHFFFAOYSA-N

Synonyms: 3,5-dimethoxyphenol; Phloroglucinol dimethyl ether; Taxicatigenin

MetaCyc CPD-9499

Formed in:
- S-Adenosyl-L-methionine + 3,5-Dihydroxyanisole <=> S-Adenosyl-homocysteine + H+ + 1-Hydroxy-3,5-dimethoxybenzene (rxn25311)
Consumed in:
- S-Adenosyl-L-methionine + 1-Hydroxy-3,5-dimethoxybenzene <=> S-Adenosyl-homocysteine + H+ + 1,3,5-trimethoxybenzene (rxn25312)